Reaction: a (2E,4Z)-dienoyl-CoA (MNXM14354) + NADPH (MNXM738702) = NADP(+) (MNXM5) + a (3E)-enoyl-CoA (MNXM96402)
Not balanced or not checked.
Compounds:
- a (2E,4Z)-dienoyl-CoA (MNXM14354; chebi:85099), C26H35N7O17P3S*, charge -4, SMILES [*]/C=C\C=C\C(=O)SCCNC(=O)CCNC(=O)[C@H](O)C(C)(C)COP(=O)([O-])OP(=O)([O-])OC[C@H]1O[C@@H](N2C=NC3=C2N=CN=C3N)[C@H](O)[C@@H]1OP(=O)([O-])[O-]
- NADPH (MNXM738702; chebi:57783), C21H26N7O17P3, charge -4, SMILES NC(=O)C1=CN([C@@H]2O[C@H](COP(=O)([O-])OP(=O)([O-])OC[C@H]3O[C@@H](N4C=NC5=C4N=CN=C5N)[C@H](OP(=O)([O-])[O-])[C@@H]3O)[C@@H](O)[C@H]2O)C=CC1
- NADP(+) (MNXM5; chebi:58349), C21H25N7O17P3, charge -3, SMILES NC(=O)C1=CC=C[N+]([C@@H]2O[C@H](COP(=O)([O-])OP(=O)([O-])OC[C@H]3O[C@@H](N4C=NC5=C4N=CN=C5N)[C@H](OP(=O)([O-])[O-])[C@@H]3O)[C@@H](O)[C@H]2O)=C1
- a (3E)-enoyl-CoA (MNXM96402; chebi:58521), C25H35N7O17P3S*, charge -4, SMILES [*]/C=C/CC(=O)SCCNC(=O)CCNC(=O)[C@H](O)C(C)(C)COP(=O)([O-])OP(=O)([O-])OC[C@H]1O[C@@H](N2C=NC3=C2N=CN=C3N)[C@H](O)[C@@H]1OP(=O)([O-])[O-]

The same reaction in each source database:
- MetaCyc: a (3E)-3-enoyl-CoA + NADP+ <= a (2E,4Z)-2,4-dienoyl-CoA + NADPH + H+

Names: 2,4-dienoyl-CoA reductase [(3E)-enoyl-CoA-producing]
EC numbers: 1.3.1.124 (2,4-dienoyl-CoA reductase [(3E)-enoyl-CoA-producing])
Source identifiers: MetaCyc RXN-7835
MetaNetX MNXR122056
